MSD1 (SGD:S000006025)
Organism: Saccharomyces cerevisiae S288C
Type: Gene Ontology causal activity model

Annotated activities:
- MSD1 has aspartate-tRNA ligase activity [PMID 2668951]
- MSD1 has aspartate-tRNA ligase activity; part of biological_process [GO_REF:0000015, PMID 2668951]
- MSD1 has no recorded biological process [GO_REF:0000015]
Other statements:
- MSD1 (located in mitochondrion) [PMID 14576278]
- MSD1 (located in mitochondrion) [PMID 16823961]
- MSD1 (located in mitochondrion) [PMID 24769239]
- MSD1 (located in mitochondrion) [PMID 2668951]